A biosynthetic gene cluster
Organism: Sorangium cellulosum (NCBI taxon 56)
Biosynthetic class: PKS
Locus: KY646190.1
Annotation: completeness unknown, quality questionable.

Genes, in cluster order
- ripA (AQW44880.1): beta branching 3-hydroxyl-3-methylglutaryl-CoA synthase. predicted role: biosynthetic; domains Chal_sti_synt_N
- ripB (AQW44875.1): polyketide synthase. predicted role: biosynthetic, additional; domain order PKS_DH - PKS_KR
- ripC (AQW44870.1): polyketide synthase. predicted role: biosynthetic; domain order PKS_PP - PKS_KS(Trans-AT-KS) - Trans-AT_docking - PKS_KR - PKS_PP - PKS_KS(Trans-AT-KS) - Trans-AT_docking - PKS_KR - PP-binding - PKS_KS(Trans-AT-KS) - Trans-AT_docking
- ripD (AQW44872.1): polyketide synthase. predicted role: biosynthetic; domain order ACP_beta - ACP_beta - PKS_KS(Trans-AT-KS) - Trans-AT_docking - PKS_DH2 - PKS_KR - PP-binding - PKS_KS(Trans-AT-KS)
- ripE (AQW44874.1): polyketide synthase. predicted role: biosynthetic; domain order PKS_DH2 - PKS_PP - PKS_KS(Trans-AT-KS) - Trans-AT_docking - PP-binding - Thioesterase
- ripF (AQW44881.1): phenylpyruvate dehydrogenase complex, E1 component, subunit alpha. predicted role: biosynthetic, additional; domains DXP_synthase_N
- ripG (AQW44883.1): phenylpyruvate dehydrogenase complex, E1 component, subunit beta. predicted role: biosynthetic, additional
- ripH (AQW44876.1): phenylpyruvate dehydrogenase complex, E2 component and acyl carrier protein domain. predicted role: biosynthetic, additional; domain order PKS_PP
- ripI (AQW44873.1): polyketide synthase. predicted role: biosynthetic; domain order PKS_KS(Hybrid-KS) - PKS_AT - PKS_DH - PKS_KR - PKS_PP
- ripJ (AQW44871.1): polyketide synthase. predicted role: biosynthetic; domain order PKS_KS(Hybrid-KS) - PKS_DH - PKS_ER - PKS_KR - PKS_PP - PKS_KS(Hybrid-KS)
- ripK (AQW44886.1): beta branching enoyl-CoA hydratase. predicted role: biosynthetic, additional; domain order ECH
- ripL (AQW44885.1): beta branching enoyl-CoA hydratase. predicted role: biosynthetic, additional; domain order ECH
- ripM (AQW44884.1): Trans-acting acyltransferase. predicted role: biosynthetic; domain order PKS_AT
- ripN (AQW44882.1): acyltransferase-like acyl hydrolase. predicted role: biosynthetic; domain order PKS_AT
- ripO (AQW44878.1): hypothetic protein. predicted role: biosynthetic, additional
- ripP (AQW44877.1): transporter
- ripQ (AQW44887.1): acyl carrier protein. predicted role: biosynthetic, additional; domain order PP-binding
- ripR (AQW44879.1): ketosynthase. predicted role: biosynthetic; domain order PKS_KS(Iterative-KS)

References: PMID 28098952

This cluster makes ripostatin A, ripostatin B, ripostatin C (MIBiG BGC0001761).

Compounds
- ripostatin A: C30H38O6, 494.2668 Da; SMILES C\C(CC[C@@]1(O)C[C@H]2C[C@@H](C\C(C)=C/C\C=C/C\C(CC(O)=O)=C/C(=O)O2)O1)=C/CC1=CC=CC=C1; database ids npatlas:NPA0748
- ripostatin B: C30H40O6, 496.2825 Da; SMILES C\C(CC[C@@H](O)C[C@H]1C[C@H](O)C\C(C)=C\C\C=C\C\C(CC(O)=O)=C/C(=O)O1)=C/CC1=CC=CC=C1; database ids npatlas:NPA0250
- ripostatin C: C30H38O6, 494.2668 Da; SMILES C/C(=C\CC1=CC=CC=C1)/CCC(=O)/C=C/C[C@@H](C/C(=C/C/C=C/C/C(=C\C(=O)O)/CC(=O)O)/C)O